MetaCyc pathway class: Carboxylate Degradation

ModelSEED biochemistry holds 309 reactions in this class.

Broader classes: Degradation/Utilization/Assimilation

Narrower classes: (S)-Malate Degradation; 2-Methylcitrate Cycle; 2-Oxobutanoate Degradation; Acetaldehyde Biosynthesis; Bile Acid Degradation; D-Galactarate Degradation; D-Galacturonate Degradation; D-Glucarate Degradation; D-Glucuronate Degradation; Fermentation to Acetate; Glycolate Degradation; L-Ascorbate Degradation; Malonate Degradation; N-Acetylneuraminate and N-Acetylmannosamine Degradation; Oxalate Degradation; Propanoate Degradation; Pyruvate Fermentation to Acetate; pyruvate fermentation to lactate; Succinate Degradation; Sugar Acid Degradation

Pathways whose reactions all fall in this class (116):
- β-D-glucuronide and D-glucuronate degradation (4 reactions)
- 2-amino-3-carboxymuconate semialdehyde degradation to 2-hydroxypentadienoate (6 reactions)
- 2-amino-3-carboxymuconate semialdehyde degradation to glutaryl-CoA (7 reactions)
- 2-hydroxypenta-2,4-dienoate degradation (4 reactions)
- 2-methylcitrate cycle I (5 reactions)
- 2-methylcitrate cycle II (6 reactions)
- 2-oxobutanoate degradation I (5 reactions)
- 2-oxobutanoate degradation II (3 reactions)
- 3-oxoadipate degradation (2 reactions)
- 4-oxopentanoate degradation (10 reactions)
- acetaldehyde biosynthesis I (1 reactions)
- acetaldehyde biosynthesis II (1 reactions)
- acetate and ATP formation from acetyl-CoA I (2 reactions)
- acetate and ATP formation from acetyl-CoA II (1 reactions)
- acetate conversion to acetyl-CoA (1 reactions)
- acetate formation from acetyl-CoA (succinate) (1 reactions)
- acetylene degradation (5 reactions)
- acrylate degradation (6 reactions)
- Bifidobacterium shunt (20 reactions)
- bile acids degradation (23 reactions)
- citrate degradation (4 reactions)
- conversion of succinate to propanoate (3 reactions)
- cyclohexane-1-carboxylate degradation (anaerobic) (3 reactions)
- D-erythronate degradation I (3 reactions)
- D-erythronate degradation II (4 reactions)
- D-fructuronate degradation (4 reactions)
- D-galactarate degradation I (6 reactions)
- D-galactarate degradation II (3 reactions)
- D-galactonate degradation (4 reactions)
- D-galacturonate degradation I (5 reactions)
- D-galacturonate degradation II (6 reactions)
- D-galacturonate degradation III (4 reactions)
- D-glucarate degradation I (7 reactions)
- D-glucarate degradation II (4 reactions)
- D-gluconate degradation (1 reactions)
- D-glucosaminate degradation (2 reactions)
- D-glucuronate degradation I (7 reactions)
- D-glucuronate degradation II (7 reactions)
- D-malate degradation (1 reactions)
- D-sorbitol biosynthesis I (3 reactions)
- D-sorbitol degradation II (2 reactions)
- D-threonate degradation (3 reactions)
- ethanol degradation I (2 reactions)
- formate oxidation to CO2 (1 reactions)
- glucose degradation (oxidative) (11 reactions)
- glutaryl-CoA degradation (6 reactions)
- glycocholate metabolism (bacteria) (7 reactions)
- glycolate and glyoxylate degradation I (4 reactions)
- glycolate and glyoxylate degradation II (2 reactions)
- glycolate and glyoxylate degradation III (3 reactions)
- glycolysis I (from glucose 6-phosphate) (15 reactions)
- glycolysis II (from fructose 6-phosphate) (12 reactions)
- glycolysis III (from glucose) (14 reactions)
- hexitol fermentation to lactate, formate, ethanol and acetate (21 reactions)
- homolactic fermentation (15 reactions)
- itaconate degradation (4 reactions)
- ketogluconate metabolism (13 reactions)
- L-alanine biosynthesis II (1 reactions)
- L-alanine degradation II (to D-lactate) (3 reactions)
- L-alanine degradation III (1 reactions)
- L-alanine fermentation to propanoate and acetate (12 reactions)
- L-ascorbate degradation I (bacterial, anaerobic) (4 reactions)
- L-ascorbate degradation II (bacterial, aerobic) (9 reactions)
- L-ascorbate degradation III (8 reactions)
- L-ascorbate degradation IV (5 reactions)
- L-ascorbate degradation V (6 reactions)
- L-galactonate degradation (1 reactions)
- L-glutamate degradation I (1 reactions)
- L-glutamate degradation V (via hydroxyglutarate) (12 reactions)
- L-gulonate degradation (1 reactions)
- L-idonate degradation (8 reactions)
- L-lysine fermentation to acetate and butanoate (11 reactions)
- L-lyxonate degradation (4 reactions)
- L-malate degradation I (1 reactions)
- L-malate degradation II (1 reactions)
- L-threonate degradation (4 reactions)
- malonate degradation I (biotin-independent) (4 reactions)
- malonate degradation II (biotin-dependent) (6 reactions)
- mannitol degradation I (1 reactions)
- mevalonate degradation (2 reactions)
- N-acetylglucosamine degradation I (3 reactions)
- N-acetylneuraminate and N-acetylmannosamine degradation I (4 reactions)
- N-acetylneuraminate and N-acetylmannosamine degradation II (1 reactions)
- nitrilotriacetate degradation (3 reactions)
- oxalate degradation I (2 reactions)
- oxalate degradation II (3 reactions)
- oxalate degradation III (5 reactions)
- oxalate degradation IV (1 reactions)
- oxalate degradation V (1 reactions)
- oxalate degradation VI (4 reactions)
- propanoyl CoA degradation I (4 reactions)
- propanoyl-CoA degradation II (5 reactions)
- pyruvate decarboxylation to acetyl CoA (3 reactions)
- pyruvate fermentation to acetate and alanine (4 reactions)
- pyruvate fermentation to acetate and lactate I (4 reactions)
- pyruvate fermentation to acetate and lactate II (5 reactions)
- pyruvate fermentation to acetate I (4 reactions)
- pyruvate fermentation to acetate II (3 reactions)
- pyruvate fermentation to acetate III (3 reactions)
- pyruvate fermentation to acetate IV (3 reactions)
- pyruvate fermentation to acetate V (3 reactions)
- pyruvate fermentation to acetate VI (4 reactions)
- pyruvate fermentation to acetate VII (4 reactions)
- pyruvate fermentation to acetate VIII (2 reactions)
- pyruvate fermentation to ethanol I (3 reactions)
- pyruvate fermentation to ethanol II (2 reactions)
- pyruvate fermentation to ethanol III (4 reactions)
- pyruvate fermentation to lactate (1 reactions)
- pyruvate fermentation to propanoate II (acrylate pathway) (5 reactions)
- reductive monocarboxylic acid cycle (3 reactions)
- superpathway of β-D-glucuronosides degradation (8 reactions)
- superpathway of acetate utilization and formation (3 reactions)
- superpathway of D-glucarate and D-galactarate degradation (8 reactions)
- superpathway of hexuronide and hexuronate degradation (11 reactions)
- superpathway of N-acetylglucosamine, N-acetylmannosamine and N-acetylneuraminate degradation (7 reactions)
- superpathway of N-acetylneuraminate degradation (24 reactions)